A KEGG ortholog group

[Diseases]
* Early infantile epileptic encephalopathy (H00606)
* Syndromic intellectual developmental disorder (H02463)

[Functional classification]
* KEGG Orthology (KO) > Brite Hierarchies > Protein families: metabolism > Protein kinases
* KEGG Orthology (KO) > Brite Hierarchies > Protein families: genetic information processing > Transcription machinery
* Enzymes > 2. Transferases > 2.7  Transferring phosphorus-containing groups > 2.7.11  Protein-serine/threonine kinases > 2.7.11.22  cyclin-dependent kinase
* Enzymes > 2. Transferases > 2.7  Transferring phosphorus-containing groups > 2.7.11  Protein-serine/threonine kinases > 2.7.11.23  [RNA-polymerase]-subunit kinase
* Protein kinases > Serine/threonine kinases: CMGC group > CDK family
* Transcription machinery > Eukaryotic type > RNA polymerase II system > Mediator complex > CDK-module

Name of this ortholog: cyclin-dependent kinase 8/11
KEGG ortholog K02208
Symbol: CDK8_11
EC: 2.7.11.22, 2.7.11.23

[Genes in model organisms]
* Homo sapiens (human): CDK8, CDK19
* Mus musculus (house mouse): Cdk8, Cdk19
* Drosophila melanogaster (fruit fly): Cdk8
* Caenorhabditis elegans (nematode): cdk-8
* Saccharomyces cerevisiae (budding yeast): SSN3
* Arabidopsis thaliana (thale cress): CDKE;1
* Rattus norvegicus (rat): Cdk19, Cdk8
* Danio rerio (zebrafish): cdk19, cdk8
* Schizosaccharomyces pombe (fission yeast): srb10
* Oryza sativa japonica (Japanese rice): CDKE-1

[Cross-references]
* GO: 0004693 0008353

[References]
* Leclerc V et al. Drosophila Cdk8, a kinase partner of cyclin C that interacts with the large subunit of RNA polymerase II. Mol Biol Cell 7:505-13 (1996) PMID:8730095
* Casamassimi A and Napoli C. Mediator complexes and eukaryotic transcription regulation: an overview. Biochimie 89:1439-46 (2007) doi:10.1016/j.biochi.2007.08.002
* Knuesel MT et al. The human CDK8 subcomplex is a molecular switch that controls Mediator coactivator function. Genes Dev 23:439-51 (2009) doi:10.1101/gad.1767009
